MNXR131753: dipeptidyl-peptidase IV

Reaction: Gly-Pro-4-Nitroanilide p-toluenesulfonate (MNXM167853) + H2O (WATER) = 4-nitroaniline (MNXM2087) + glycyl-L-proline (MNXM727167)
Not balanced or not checked.
Compounds:
- Gly-Pro-4-Nitroanilide p-toluenesulfonate (MNXM167853; sabiorkM:28375)
- H2O (WATER; mnx:WATER), H2O, charge 0, SMILES [H]O[H]
- 4-nitroaniline (MNXM2087; chebi:17064), C6H6N2O2, charge 0, SMILES NC1=CC=C([N+](=O)[O-])C=C1
- glycyl-L-proline (MNXM727167; chebi:73779), C7H12N2O3, charge 0, SMILES [NH3+]CC(=O)N1CCC[C@H]1C(=O)[O-]
EC numbers: 3.4.14.5 (dipeptidyl-peptidase IV)

The same reaction in each source database:
- SABIO-RK 13104: H2O + Gly-Pro-4-Nitroanilide p-toluenesulfonate = 4-Nitroaniline + Gly-Pro
